PD 180988
Homo sapiens, Comparative Toxicogenomics Database, MeSH C419982

PD 180988 results in decreased activity of protein:
- CYP3A4 (PMID 23721565)

PD 180988 results in increased expression of mRNA:
- CYP3A4 (PMID 23721565)
